A KEGG ortholog group

Pathways:
Bacterial secretion system (map03070)
Biofilm formation - Vibrio cholerae (map05111)

Functional classification:
KEGG Orthology (KO) > Brite Hierarchies > Protein families: signaling and cellular processes > Secretion system
Enzymes > 7. Translocases > 7.4  Catalysing the translocation of amino acids and peptides > 7.4.2  Linked to the hydrolysis of a nucleoside triphosphate > 7.4.2.8  protein-secreting ATPase
Secretion system > Type II secretion system > General secretion pathway protein

The ortholog described above: general secretion pathway protein E
KEGG ortholog K02454
Symbol: gspE
EC: 7.4.2.8

Genes in model organisms:
Escherichia coli K-12 MG1655: gspE
Pseudomonas aeruginosa PAO1: PA0686, PA2677, xcpR, PA5210

Cross-references:
COG: COG2804
GO: 0008564
TC: 3.A.15

References:
Reeves PJ et al. Molecular cloning and characterization of 13 out genes from Erwinia carotovora subspecies carotovora: genes encoding members of a general secretion pathway (GSP) widespread in gram-negative bacteria. Mol Microbiol 8:443-56 (1993) PMID:8326859
